Pathway: lipopolysaccharide biosynthesis
Organism: Pseudomonas putida (strain ATCC 47054 / DSM 6125 / CFBP 8728 / NCIMB 11950 / KT2440)

Class: Bacterial outer membrane biogenesis

Member: Phosphomannomutase/phosphoglucomutase, gene algC (PP_5288), UniProt Q88C93, EC 5.4.2.2, 5.4.2.8
  alpha-D-mannose 1-phosphate = D-mannose 6-phosphate [RHEA:11140]
  alpha-D-glucose 1-phosphate = alpha-D-glucose 6-phosphate [RHEA:23536]
  Cofactors: Mg(2+)
Member: 2-dehydro-3-deoxyphosphooctonate aldolase 1, gene kdsA1 (PP_1611), UniProt Q88MG0, EC 2.5.1.55
  D-arabinose 5-phosphate + phosphoenolpyruvate + H2O = 3-deoxy-alpha-D-manno-2-octulosonate-8-phosphate + phosphate [RHEA:14053]
  Location: Cytoplasm
Member: 2-dehydro-3-deoxyphosphooctonate aldolase 2, gene kdsA2 (PP_1807), UniProt Q88LX0, EC 2.5.1.55
  D-arabinose 5-phosphate + phosphoenolpyruvate + H2O = 3-deoxy-alpha-D-manno-2-octulosonate-8-phosphate + phosphate [RHEA:14053]
  Location: Cytoplasm
Member: 3-deoxy-manno-octulosonate cytidylyltransferase, gene kdsB (PP_1902), UniProt Q88LM7, EC 2.7.7.38
  3-deoxy-alpha-D-manno-oct-2-ulosonate + CTP = CMP-3-deoxy-beta-D-manno-octulosonate + diphosphate [RHEA:23448]
  Location: Cytoplasm
  Evidence for the pathway: by sequence model
